High-throughput cluster 313
Organism: Saccharomyces cerevisiae S288C
Source: YHTP2008, clusters from affinity purification and mass spectrometry

Subunits:
1. MRS6
2. SFP1